MicroRNA: A Linking between Astrocyte Dysfunction, Mild Cognitive Impairment, and Neurodegenerative Diseases
MicroRNA: A Linking between Astrocyte Dysfunction, Mild Cognitive Impairment, and Neurodegenerative Diseases. Angelica E. Ramírez, et al. Life (Basel). 2022 Sep;12(9):1439. PMC9505027, F1

Interactions of miRNAs in signaling pathways and cellular processes. The blue circles indicate genes that are being modulated by miRNAs. The full arrows indicate production or direct activation of a particular process, while the dotted arrows show that the pathway is activated, but different processes occur prior to its termination. Likewise, the small blue circles in the middle of the arrows indicate direct action on the track. Moreover, the line terminated by another line perpendicularly means inhibition. This graphic was made based on the KEGG database.

Automatic matches of the figure's words to Homo sapiens gene names (unchecked): MAPK1, TNF, MT-CO2, SERPINE1, MDM4, SP1, SMAD2, E2F4, CDK1, AKT2, MDM2, TLR2, PTEN, NFKB1, CDK6, GSK3B, RAC1, PDK1, PDK2, STAT1, IRAK1, MTOR, IGF1, IRF7, TRAF6, MIR567, TAB2, IL13
Automatic matches of the figure's words to Mus musculus gene names (unchecked): Mapk1, Tnf, mt-Co2, Serpine1, Mdm4, Sp1, Myc, Smad2, E2f4, Cdk1, Akt2, Mdm2, Tlr2, Pten, Nfkb1, Cdk6, Gsk3b, Rac1, Pdk1, Pdk2, Stat1, Irak1, Mtor, Irf7, Traf6, Tab2, Il13
